enabled by CPX-950 Scer
Organism: Saccharomyces cerevisiae S288C
Type: Gene Ontology causal activity model
Gene products: CPX-950

Activities:
1. activity of CPX-950 [PMID 11914276]
   occurs in: nucleus [PMID 11914276, PMID 12697814]